A pathway in Bos taurus.

Steps of the pathway (the order is not curated; it follows the arrows of the diagram):
1. PIK3CA leads to NFE2L2
2. PIK3CA leads to C/EBP-beta
3. NFE2L2 leads to NFE2L2 (stimulated by 6-HITC; dashed line)
4. C/EBP-beta leads to C/EBP-beta (dashed line)
5. AIMP2 leads to NFE2L2
6. PRKCA leads to NFE2L2
7. MAPK8 leads to NFE2L2
8. EPHB2 leads to NFE2L2
9. Curcumin inhibits NFE2L2:KEAP1 complex
10. NFE2L2:KEAP1 complex leads to KEAP1 (dashed line)
11. NFE2L2:KEAP1 complex leads to NFE2L2 (dashed line)
12. Caffeic acid phenethyl ester inhibits NFE2L2:KEAP1 complex
13. Sulforaphane inhibits NFE2L2:KEAP1 complex
14. S-P; T-P (NFE2L2:MAF complex) leads to GSTA2
15. S-P; T-P (NFE2L2:MAF complex) leads to NQO1
16. S-P; T-P (NFE2L2:MAF complex) leads to GCLC
17. S-P; T-P (NFE2L2:MAF complex) leads to GCLM
18. S-P; T-P (NFE2L2:MAF complex) leads to HMOX1
19. S-P; T-P (NFE2L2:MAF complex) leads to SLC7A11

Gene products (14): PRKCA, MAPK8, AIMP2, NFE2L2, KEAP1, GCLC, HMOX1, MAF, EPHB2, PIK3CA, GSTA2, NQO1, GCLM, SLC7A11

Small molecules: Sulforaphane (HMDB0005792), 6-HITC (Chemspider 7991398), Caffeic acid phenethyl ester (CHEBI:8062), Curcumin (HMDB0002269)

This is the pathway: Transcriptional activation by NRF2
Organism: Bos taurus. WikiPathways WP988.
This pathway was inferred from Homo sapiens pathway WP3 with a 89.0% conversion rate.
Classified as: oxidative stress response pathway; nuclear factor, erythroid 2 like 2 signaling pathway

Based on Surh, 2003, figure 4.
Nrf2 induces the expression of many antioxidant enzymes. It is therefore thought to be involved in oxidative stress response.

Diagram labels: Nucleus
Notes on components:
- 6-HITC: Full name: 6-(Methylsulfinyl)hexylisothiocyanate, or Japanese horseradish wasabi
References:
- Surh YJ (2003) Cancer chemoprevention with dietary phytochemicals. Nat Rev Cancer. PMID 14570043